EC 2.1.1.173: 23S rRNA (guanine(2445)-N(2))-methyltransferase

Reaction catalysed:
- guanosine(2445) in 23S rRNA + S-adenosyl-L-methionine = N(2)-methylguanosine(2445) in 23S rRNA + S-adenosyl-L-homocysteine + H(+)
Comments:
- The enzyme methylates 23S rRNA in vitro, assembled 50S subunits are not a substrate.
- The enzyme specifically methylates guanine(2445) at N(2) in 23S rRNA.
- Formerly EC 2.1.1.52.
Class: Transferases (EC 2.-.-.-) > Transferring one-carbon groups (EC 2.1.-.-) > Methyltransferases (EC 2.1.1.-)
Rhea reactions: guanosine(2445) in 23S rRNA + S-adenosyl-L-methionine = N(2)-methylguanosine(2445) in 23S rRNA + S-adenosyl-L-homocysteine + H(+) (RHEA:42740)

Swiss-Prot proteins (166 in 166 organisms):
- Acinetobacter baumannii (strain ACICU): rlmL (B2HWX8)
- Acinetobacter baumannii (strain AYE): rlmL (B0VAL5)
- Acinetobacter baumannii (strain SDF): rlmL (B0VLH0)
- Acinetobacter baylyi (strain ATCC 33305 / BD413 / ADP1): rlmL (Q6FCR7)
- Actinobacillus pleuropneumoniae serotype 3 (strain JL03): rlmL (B0BRL8)
- Actinobacillus pleuropneumoniae serotype 5b (strain L20): rlmL (A3MYD2)
- Actinobacillus pleuropneumoniae serotype 7 (strain AP76): rlmL (B3GZQ0)
- Actinobacillus succinogenes (strain ATCC 55618 / DSM 22257 / CCUG 43843 / 130Z): rlmL (A6VMR3)
- Aeromonas hydrophila subsp. hydrophila (strain ATCC 7966 / DSM 30187 / BCRC 13018 / CCUG 14551 / JCM 1027 / KCTC 2358 / NCIMB 9240 / NCTC 8049): rlmL (A0KKK7)
- Aeromonas salmonicida (strain A449): rlmL (A4SME4)
- Alcanivorax borkumensis (strain ATCC 700651 / DSM 11573 / NCIMB 13689 / SK2): rlmL (Q0VQU5)
- Aliivibrio fischeri (strain ATCC 700601 / ES114) (Vibrio fischeri): rlmL (Q5E5B4)
- Aliivibrio fischeri (strain MJ11) (Vibrio fischeri): rlmL (B5FE19)
- Aliivibrio salmonicida (strain LFI1238) (Vibrio salmonicida (strain LFI1238)): rlmL (B6ELD3)
- Alkalilimnicola ehrlichii (strain ATCC BAA-1101 / DSM 17681 / MLHE-1): rlmL (Q0A793)
- Allochromatium vinosum (strain ATCC 17899 / DSM 180 / NBRC 103801 / NCIMB 10441 / D) (Chromatium vinosum): rlmL (Q1W3E0)
- Alteromonas mediterranea (strain DSM 17117 / CIP 110805 / LMG 28347 / Deep ecotype): rlmL (B4RZ48)
- Buchnera aphidicola subsp. Acyrthosiphon pisum (strain APS) (Acyrthosiphon pisum symbiotic bacterium): rlmL (P57444)
- Buchnera aphidicola subsp. Schizaphis graminum (strain Sg): rlmL (Q8K9I4)
- Cellvibrio japonicus (strain Ueda107) (Pseudomonas fluorescens subsp. cellulosa): rlmL (B3PIL6)
- Chromohalobacter israelensis (strain ATCC BAA-138 / DSM 3043 / CIP 106854 / NCIMB 13768 / 1H11) (Chromohalobacter salexigens): rlmL (Q1QXV9)
- Citrobacter koseri (strain ATCC BAA-895 / CDC 4225-83 / SGSC4696): rlmL (A8AID1)
- Colwellia psychrerythraea (strain 34H / ATCC BAA-681) (Vibrio psychroerythus): rlmL (Q47Z09)
- Cronobacter sakazakii (strain ATCC BAA-894) (Enterobacter sakazakii): rlmL (A7MEX5)
- Desulfotalea psychrophila (strain LSv54 / DSM 12343): rlmL (Q6AQA5)
- Dichelobacter nodosus (strain VCS1703A): rlmL (A5EX48)
- Ectopseudomonas mendocina (strain ymp) (Pseudomonas mendocina): rlmL (A4XWP8)
- Enterobacter sp. (strain 638): rlmL (A4W8W0)
- Erwinia tasmaniensis (strain DSM 17950 / CFBP 7177 / CIP 109463 / NCPPB 4357 / Et1/99): rlmL (B2VDF6)
- Escherichia coli (strain ATCC 8739 / DSM 1576 / NBRC 3972 / NCIMB 8545 / WDCM 00012 / Crooks): rlmL (B1IVY4)
- Escherichia coli (strain K12 / DH10B): rlmL (B1X8Q2)
- Escherichia coli (strain K12): rlmL (P75864)
- Escherichia coli (strain SMS-3-5 / SECEC): rlmL (B1LJR4)
- Escherichia coli (strain UTI89 / UPEC): rlmL (Q1RDR6)
- Escherichia coli O139:H28 (strain E24377A / ETEC): rlmL (A7ZK52)
- Escherichia coli O157:H7: rlmL (Q8XDB2)
- Escherichia coli O157:H7 (strain EC4115 / EHEC): rlmL (B5YT79)
- Escherichia coli O1:K1 / APEC: rlmL (A1A9L8)
- Escherichia coli O6:H1 (strain CFT073 / ATCC 700928 / UPEC): rlmL (Q8FJ88)
- Escherichia coli O6:K15:H31 (strain 536 / UPEC): rlmL (Q0TJB3)
- Escherichia coli O9:H4 (strain HS): rlmL (A7ZYQ0)
- Francisella philomiragia subsp. philomiragia (strain ATCC 25017 / CCUG 19701 / FSC 153 / O#319-036): rlmL (B0U0U4)
- Francisella tularensis subsp. holarctica (strain FTNF002-00 / FTA): rlmL (A7NCY2)
- Francisella tularensis subsp. holarctica (strain LVS): rlmL (Q2A2U4)
- Francisella tularensis subsp. holarctica (strain OSU18): rlmL (Q0BLC3)
- Francisella tularensis subsp. mediasiatica (strain FSC147): rlmL (B2SGG3)
- Francisella tularensis subsp. novicida (strain ATCC 15482 / CCUG 33449 / U112): rlmL (A0Q621)
- Francisella tularensis subsp. tularensis (strain FSC 198): rlmL (Q14HS5)
- Francisella tularensis subsp. tularensis (strain SCHU S4 / Schu 4): rlmL (Q5NGC3)
- Francisella tularensis subsp. tularensis (strain WY96-3418): rlmL (A4IXN4)
- Haemophilus ducreyi (strain 35000HP / ATCC 700724): rlmL (Q7VP04)
- Haemophilus influenzae (strain 86-028NP): rlmL (Q4QP66)
- Haemophilus influenzae (strain ATCC 51907 / DSM 11121 / KW20 / Rd): rlmL (P44524)
- Haemophilus influenzae (strain PittEE): rlmL (A5UB28)
- Haemophilus influenzae (strain PittGG): rlmL (A5UFS2)
- Hahella chejuensis (strain KCTC 2396): rlmL (Q2SCH1)
- Histophilus somni (strain 129Pt) (Haemophilus somnus): rlmL (Q0I4C6)
- Histophilus somni (strain 2336) (Haemophilus somnus): rlmL (B0UUM5)
- Hydrogenovibrio crunogenus (strain DSM 25203 / XCL-2) (Thiomicrospira crunogena): rlmL (Q31IC8)
- Idiomarina loihiensis (strain ATCC BAA-735 / DSM 15497 / L2-TR): rlmL (Q5QX63)
- Klebsiella pneumoniae subsp. pneumoniae (strain ATCC 700721 / MGH 78578): rlmL (A6T742)
- Klebsiella variicola (strain 342) (Klebsiella pneumoniae): rlmL (B5XY56)
- Legionella pneumophila (strain Corby): rlmL (A5I9H3)
- Legionella pneumophila (strain Lens): rlmL (Q5X0J6)
- Legionella pneumophila (strain Paris): rlmL (Q5X969)
- Legionella pneumophila subsp. pneumophila (strain Philadelphia 1 / ATCC 33152 / DSM 7513): rlmL (Q5ZZI8)
- Magnetococcus marinus (strain ATCC BAA-1437 / JCM 17883 / MC-1): rlmL (A0L8B5)
- Mannheimia succiniciproducens (strain KCTC 0769BP / MBEL55E): rlmL (Q65UK6)
- Marinobacter nauticus (strain ATCC 700491 / DSM 11845 / VT8) (Marinobacter aquaeolei): rlmL (A1TZG2)
- Marinomonas sp. (strain MWYL1): rlmL (A6VW36)
- Methylococcus capsulatus (strain ATCC 33009 / NCIMB 11132 / Bath): rlmL (Q60AX5)
- Neisseria meningitidis serogroup B (strain ATCC BAA-335 / MC58): rlmL (Q9K0V4)
- Pasteurella multocida (strain Pm70): rlmL (Q9CNW9)
- Pectobacterium atrosepticum (strain SCRI 1043 / ATCC BAA-672) (Erwinia carotovora subsp. atroseptica): rlmL (Q6D459)
- Photobacterium profundum (strain SS9): rlmL (Q6LRA0)
- Photorhabdus laumondii subsp. laumondii (strain DSM 15139 / CIP 105565 / TT01) (Photorhabdus luminescens subsp. laumondii): rlmL (Q7N612)
- Proteus mirabilis (strain HI4320): rlmL (B4EVC6)
- Pseudoalteromonas atlantica (strain T6c / ATCC BAA-1087): rlmL (Q15UB5)
- Pseudoalteromonas translucida (strain TAC 125): rlmL (Q3IGZ3)
- Pseudomonas aeruginosa (strain ATCC 15692 / DSM 22644 / CIP 104116 / JCM 14847 / LMG 12228 / 1C / PRS 101 / PAO1): rlmL (Q9HZG0)
- Pseudomonas entomophila (strain DSM 28517 / CCUG 61470 / CECT 7985 / L48): rlmL (Q1ICL2)
- Pseudomonas fluorescens (strain ATCC BAA-477 / NRRL B-23932 / Pf-5): rlmL (Q4KFI6)
- Pseudomonas fluorescens (strain Pf0-1): rlmL (Q3KFC5)
- Pseudomonas paraeruginosa (strain DSM 24068 / PA7) (Pseudomonas aeruginosa (strain PA7)): rlmL (A6V328)
- Pseudomonas putida (strain ATCC 47054 / DSM 6125 / CFBP 8728 / NCIMB 11950 / KT2440): rlmL (Q88L39)
- Pseudomonas putida (strain ATCC 700007 / DSM 6899 / JCM 31910 / BCRC 17059 / LMG 24140 / F1): rlmL (A5W6K7)
- Pseudomonas putida (strain GB-1): rlmL (B0KG92)
- Pseudomonas putida (strain W619): rlmL (B1J5B7)
- Pseudomonas savastanoi pv. phaseolicola (strain 1448A / Race 6) (Pseudomonas syringae pv. phaseolicola (strain 1448A / Race 6)): rlmL (Q48JX8)
- Pseudomonas syringae pv. syringae (strain B728a): rlmL (Q4ZUM1)
- Pseudomonas syringae pv. tomato (strain ATCC BAA-871 / DC3000): rlmL (Q883N9)
- Psychrobacter arcticus (strain DSM 17307 / VKM B-2377 / 273-4): rlmL (Q4FTN9)
- Psychrobacter cryohalolentis (strain ATCC BAA-1226 / DSM 17306 / VKM B-2378 / K5): rlmL (Q1QCP8)
- Psychrobacter sp. (strain PRwf-1): rlmL (A5WGC0)
- Psychromonas ingrahamii (strain DSM 17664 / CCUG 51855 / 37): rlmL (A1SX09)
- Saccharophagus degradans (strain 2-40 / ATCC 43961 / DSM 17024): rlmL (Q21JW7)
- Salmonella agona (strain SL483): rlmL (B5F1U5)
- Salmonella arizonae (strain ATCC BAA-731 / CDC346-86 / RSK2980): rlmL (A9MHU0)
- Salmonella choleraesuis (strain SC-B67): rlmL (Q57QU1)
- Salmonella dublin (strain CT_02021853): rlmL (B5FQZ1)
- Salmonella enteritidis PT4 (strain P125109): rlmL (B5QZF1)
- Salmonella gallinarum (strain 287/91 / NCTC 13346): rlmL (B5R6B4)
- Salmonella heidelberg (strain SL476): rlmL (B4TDY8)
- Salmonella newport (strain SL254): rlmL (B4T1Z1)
- Salmonella paratyphi A (strain AKU_12601): rlmL (B5BBL9)
- Salmonella paratyphi A (strain ATCC 9150 / SARB42): rlmL (Q5PGE3)
- Salmonella paratyphi B (strain ATCC BAA-1250 / SPB7): rlmL (A9N6Y0)
- Salmonella schwarzengrund (strain CVM19633): rlmL (B4TRX1)
- Salmonella typhi: rlmL (Q8Z7S6)
- Salmonella typhimurium (strain LT2 / SGSC1412 / ATCC 700720): rlmL (Q8ZQ73)
- Serratia proteamaculans (strain 568): rlmL (A8GCK7)
- Shewanella amazonensis (strain ATCC BAA-1098 / SB2B): rlmL (A1S601)
- Shewanella baltica (strain OS155 / ATCC BAA-1091): rlmL (A3D5Q0)
- Shewanella baltica (strain OS185): rlmL (A6WPK6)
- Shewanella baltica (strain OS195): rlmL (A9L591)
- Shewanella denitrificans (strain OS217 / ATCC BAA-1090 / DSM 15013): rlmL (Q12LC6)
- Shewanella frigidimarina (strain NCIMB 400): rlmL (Q07ZR3)
- Shewanella halifaxensis (strain HAW-EB4): rlmL (B0TIX7)
- Shewanella loihica (strain ATCC BAA-1088 / PV-4): rlmL (A3QDY0)
- Shewanella oneidensis (strain ATCC 700550 / JCM 31522 / CIP 106686 / LMG 19005 / NCIMB 14063 / MR-1): rlmL (Q8EFW4)
- Shewanella pealeana (strain ATCC 700345 / ANG-SQ1): rlmL (A8H3Y1)
- Shewanella putrefaciens (strain CN-32 / ATCC BAA-453): rlmL (A4Y5X4)
- Shewanella sediminis (strain HAW-EB3): rlmL (A8FW59)
- Shewanella sp. (strain ANA-3): rlmL (A0KVL6)
- Shewanella sp. (strain MR-4): rlmL (Q0HJZ9)
- Shewanella sp. (strain MR-7): rlmL (Q0HWA0)
- Shewanella sp. (strain W3-18-1): rlmL (A1RKM2)
- Shewanella woodyi (strain ATCC 51908 / MS32): rlmL (B1KDN0)
- Shigella boydii serotype 18 (strain CDC 3083-94 / BS512): rlmL (B2TUD1)
- Shigella boydii serotype 4 (strain Sb227): rlmL (Q31YL1)
- Shigella dysenteriae serotype 1 (strain Sd197): rlmL (Q32HV8)
- Shigella flexneri: rlmL (Q83RX5)
- Shigella flexneri serotype 5b (strain 8401): rlmL (Q0T686)
- Shigella sonnei (strain Ss046): rlmL (Q3Z3H3)
- Sodalis glossinidius (strain morsitans): rlmL (Q2NU80)
- Stenotrophomonas maltophilia (strain K279a): rlmL (B2FJ58)
- Stenotrophomonas maltophilia (strain R551-3): rlmL (B4SQ79)
- Stutzerimonas stutzeri (strain A1501) (Pseudomonas stutzeri): rlmL (A4VM39)
- Syntrophotalea carbinolica (strain DSM 2380 / NBRC 103641 / GraBd1) (Pelobacter carbinolicus): rlmL (Q3A2U5)
- Vibrio campbellii (strain ATCC BAA-1116): rlmL (A7N0M8)
- Vibrio cholerae serotype O1 (strain ATCC 39315 / El Tor Inaba N16961): rlmL (Q9KRZ5)
- Vibrio cholerae serotype O1 (strain ATCC 39541 / Classical Ogawa 395 / O395): rlmL (A5F836)
- Vibrio parahaemolyticus serotype O3:K6 (strain RIMD 2210633): rlmL (Q87PC0)
- Vibrio vulnificus (strain YJ016): rlmL (Q7MKX1)
- Xanthomonas campestris pv. campestris (strain 8004): rlmL (Q4UT85)
- Xanthomonas campestris pv. campestris (strain ATCC 33913 / DSM 3586 / NCPPB 528 / LMG 568 / P 25): rlmL (Q8PAE0)
- Xanthomonas campestris pv. campestris (strain B100): rlmL (B0RV07)
- Xanthomonas citri pv. citri (strain 306): rlmL (Q8PM40)
- Xanthomonas euvesicatoria pv. vesicatoria (strain 85-10) (Xanthomonas campestris pv. vesicatoria): rlmL (Q3BV47)
- Xanthomonas oryzae pv. oryzae (strain KACC10331 / KXO85): rlmL (Q5H029)
- Xanthomonas oryzae pv. oryzae (strain MAFF 311018): rlmL (Q2P309)
- Xanthomonas oryzae pv. oryzae (strain PXO99A): rlmL (B2SIS8)
- Xylella fastidiosa (strain 9a5c): rlmL (Q9PA69)
- Xylella fastidiosa (strain M12): rlmL (B0U5Z5)
- Xylella fastidiosa (strain M23): rlmL (B2IA87)
- Xylella fastidiosa (strain Temecula1 / ATCC 700964): rlmL (Q87A16)
- Yersinia enterocolitica serotype O:8 / biotype 1B (strain NCTC 13174 / 8081): rlmL (A1JMQ6)
- Yersinia pestis: rlmL (Q7CHK7)
- Yersinia pestis (strain Pestoides F): rlmL (A4TMZ0)
- Yersinia pestis bv. Antiqua (strain Angola): rlmL (A9R7L5)
- Yersinia pestis bv. Antiqua (strain Antiqua): rlmL (Q1CA41)
- Yersinia pestis bv. Antiqua (strain Nepal516): rlmL (Q1CGJ3)
- Yersinia pseudotuberculosis serotype I (strain IP32953): rlmL (Q66CG1)
- Yersinia pseudotuberculosis serotype IB (strain PB1/+): rlmL (B2JYS1)
- Yersinia pseudotuberculosis serotype O:1b (strain IP 31758): rlmL (A7FJT9)
- Yersinia pseudotuberculosis serotype O:3 (strain YPIII): rlmL (B1JQR7)
